# ACTN1+TLN1+VCL
Organism: Homo sapiens
Identifier: complex of P12814_P18206_Q9Y490

Regulation collected from pathway and interaction resources:
- Signalling regulators without a cited paper, each activates ACTN1+TLN1+VCL: ILK+PTK2+PXN [KEGG-MEDICUS]

Intercellular roles and location: ecm, intracellular